Oocyte maturation enabled by nemp1 and enmp2 Drer
GO-CAM causal activity model. Organism: Danio rerio.

Activities:
1. activity of nemp1 [mutant phenotype: PMID 32923640]
   is causally upstream of or within oocyte maturation [mutant phenotype: PMID 32923640]
2. activity of nemp2 [mutant phenotype: PMID 32923640]
   is causally upstream of or within oocyte maturation [mutant phenotype: PMID 32923640]

Gene products: nemp1, nemp2